Causal activity model. Organism: Danio rerio.

1. G-quadruplex DNA binding, enabled by rev1 [direct assay: PMID 37415867]

Gene products: rev1

Model: G-quadruplex binding enabled by rev1 Drer